Operon: pdeI-dgcI
Species: Escherichia coli K-12 MG1655
Database: RegulonDB 14.5
Location: 872979-876663, forward strand
Promoter sequences: the transcription start is the capital letter

Genes in order:
1. pdeI (b0833): cyclic di-GMP synthase PdeI
2. dgcI (b0834): putative diguanylate cyclase DgcI

Transcription units:
- pdeI, dgcI. Weak evidence, PMID 18713317.
